UxuR regulon
Bryantella formatexigens DSM 14469, RegPrecise 3

Biological process: Glucuronate utilization
Regulator family: LacI
Regulator locus tag: BRYFOR_01977
Regulog: UxuR - Clostridia-3
Regulator type: Transcription factor
Size: 3 genes in 2 operons
Method: comparative genomics reconstruction; positions are relative to the first gene's start codon

Regulated operons:
- uxuB. Sites: AAATGTAAGCGCTTACACAA at -228 (score 6.3); GATTGTAAGCGCTTACATGG at -78 (score 5.9). Genes: uxuB (BRYFOR_01978): D-mannonate oxidoreductase (EC 1.1.1.57).
- uxuR-uxaC. Sites: CCATGTAAGCGCTTACAATC at -252 (score 5.9); TTGTGTAAGCGCTTACATTT at -102 (score 6.3). Genes: uxuR (BRYFOR_01977): Predicted transcription regulator for glucuronate utilization, LacI family; uxaC (BRYFOR_01976): Uronate isomerase (EC 5.3.1.12).
